Level of organisation: Cellular
Cell type: thyroid follicular cell
Component: process cell proliferation (GO:0008283), object thyroid follicular cell (CL:0002258), action increased
Component: process hypertrophy (D006984), object thyroid follicular cell (CL:0002258), action increased
Upstream events: Increased, Thyroid-stimulating hormone (TSH)
Downstream events: Increase, Hyperplasia (follicular cells)
Taxa (evidence): rat, mouse

Name: Increase, Hypertrophy and proliferation (follicular cell)
Key event 739, AOP-Wiki

Part of:
- Inhibition of iodide pump activity leading to follicular cell adenomas and carcinomas (in rat and mouse) (AOP 110, as key event)
- Inhibition of thyroid peroxidase leading to follicular cell adenomas and carcinomas (in rat and mouse) (AOP 119, as key event)
- Enhanced hepatic clearance of thyroid hormones leading to thyroid follicular cell adenomas and carcinomas in the rat and mouse (AOP 162, as key event)